Organism: Rauvolfia serpentina (Serpentine wood) (Ophioxylon serpentinum)

Member: Picrinine-N-methytransferase, gene PiNMT, UniProt A0A075D5I4, EC 2.1.1.-
  picrinine + S-adenosyl-L-methionine => ervincine + S-adenosyl-L-homocysteine + H(+) [RHEA:76143] PMID:26848097
  Location: Vacuole membrane
  Function: S-adenosyl-L-methionine-dependent N-methyltransferase involved in the biosynthesis of biologically active monoterpenoid indole alkaloids (MIAs) natural products including vindoline (PubMed:26848097). Catalyzes the conversion of picrinine to N-methylpicrinine (ervincine) (PubMed:26848097). Also accepts, with low efficiency, 21-hydroxycyclolochnericine and norajmaline as substrates (PubMed:26848097).
  Evidence for the pathway: experimental (PMID:26848097)

Pathway: vindoline biosynthesis (alkaloid biosynthesis) in Rauvolfia serpentina (Serpentine wood) (Ophioxylon serpentinum).
